Protein AegA (aegA, b2468, UniProt P37127)

Organism: Escherichia coli K-12 MG1655
General function: glutamate biosynthetic process

Gene Ontology
Function: 4 iron, 4 sulfur cluster binding; cytoplasm; glutamate biosynthetic process; metal ion binding; oxidoreductase activity; oxidoreductase activity, acting on the CH-NH2 group of donors, NAD or NADP as acceptor